Phytoene biosynthesis in Pantoea ananas (Erwinia uredovora)

Class: Carotenoid biosynthesis

Member: 15-cis-phytoene synthase, gene crtB, UniProt P21683, EC 2.5.1.32
  2 (2E,6E,10E)-geranylgeranyl diphosphate => 15-cis-phytoene + 2 diphosphate [RHEA:34475] PMID:9593819
  2 (2E,6E,10E)-geranylgeranyl diphosphate => (1R,2R,3R)-prephytoene diphosphate + diphosphate [RHEA:22296] PMID:9593819
  (1R,2R,3R)-prephytoene diphosphate => 15-cis-phytoene + diphosphate [RHEA:34479] PMID:9593819
  Cofactors: ATP, Mn(2+), Mg(2+)
  Regulation: Inhibited by phosphate ions and squalestatin.
  Function: Involved in the biosynthesis of carotenoids. Catalyzes the condensation of two molecules of geranylgeranyl diphosphate (GGPP) to give prephytoene diphosphate (PPPP) and the subsequent rearrangement of the cyclopropylcarbinyl intermediate to yield the 15-cis-phytoene isomer.
